Pathway: L-leucine biosynthesis
Organism: Streptococcus thermophilus (strain ATCC BAA-491 / LMD-9)

Class: Amino-acid biosynthesis

Sub-pathway: L-leucine from 3-methyl-2-oxobutanoate
Step 2 of 4: 3-isopropylmalate dehydratase large subunit, gene leuC (STER_1168), UniProt Q03KB3, EC 4.2.1.33
  (2R,3S)-3-isopropylmalate = (2S)-2-isopropylmalate [RHEA:32287]
  Cofactors: [4Fe-4S] cluster
  Evidence for the pathway: by sequence model
Step 2 of 4: 3-isopropylmalate dehydratase small subunit, gene leuD (STER_1167), UniProt Q03KB4, EC 4.2.1.33
  (2R,3S)-3-isopropylmalate = (2S)-2-isopropylmalate [RHEA:32287]
  Function: Catalyzes the isomerization between 2-isopropylmalate and 3-isopropylmalate, via the formation of 2-isopropylmaleate.
  Evidence for the pathway: by sequence model
